Type: synthetic organic

Targets:
1. DP2 receptor [Ptgdr2] (antagonist; pKi 7.3; mouse; PMID 16030019)
2. DP2 receptor [Ptgdr2] (antagonist; pIC50 7.3; rat; PMID 12975488)
3. DP2 receptor [PTGDR2] (antagonist; pKi 7.4; human; PMID 16256979)
4. TP receptor [TBXA2R] (antagonist; pKi 8.0; human; PMID 1387312)

Ligand: ramatroban